Enzyme: tagaturonate reductase
EC 1.1.1.58
Class: Oxidoreductases > Acting on the CH-OH group of donors > With NAD+ or NADP+ as acceptor
Systematic name: D-altronate:NAD+ 3-oxidoreductase
Also called: altronic oxidoreductase; altronate oxidoreductase; TagUAR; altronate dehydrogenase; D-tagaturonate reductase

Reaction:
D-altronate + NAD+ = D-tagaturonate + NADH + H+

Reactions in KEGG:
D-Altronate + NAD+ <=> D-Tagaturonate + NADH + H+ (R02555)

Substrates:
D-altronate; NAD+

Products:
D-tagaturonate; NADH; H+

Pathways:
Pentose and glucuronate interconversions (map00040)
Metabolic pathways (map01100)

Orthologs:
tagaturonate reductase (uxaB, K00041): E. coli uxaB

History:
EC 1.1.1.58 created 1965

References:
HICKMAN J and ASHWELL G. Uronic acid metabolism in bacteria. II. Purification and properties of D-altronic acid and D-mannonic acid dehydrogenases in Escherichia coli. J Biol Chem 235:1566-70 (1960) PMID:14401695
